Pathway figure: Protective effect of natural medicines against excessive inflammation and oxidative stress in acute lung injury by regulating the Nrf2 signaling pathway
Paper: The protective effect of natural medicines against excessive inflammation and oxidative stress in acute lung injury by regulating the Nrf2 signaling pathway. Rumei Luan, et al. Front Pharmacol. 2022;13:1039022. PMC9709415, F3
Candidate Homo sapiens genes, from OCR of the figure and alias matching: GSK3B, KEAP1, CAT, NQO1, MYD88, TLR4, IL1B

Caption: Regulation of lung inflammation and oxidative stress by Nrf2 signaling pathway crosstalk. Bacteria, viruses, harmful gases, and other stimuli induce excessive oxidative stress and inflammatory damage in the lungs. Animal studies have shown that Toll-like receptor-induced ROS production can be activated by endotracheal infusion of lipopolysaccharide (LPS) or inhalation of cigarette smoke (CSE) in mice. Excessive ROS directly activates the NFκB inflammatory pathway and the phosphorylation of AKT, ERK, JNK, and p38MAPK by activating the PI3K/AKT and MAPK inflammatory pathways, inducing the transfer of NFκB into the nucleus to promote the production of inflammatory factors (TNFα, IL-6, IL-1β). In addition, ROS directly promotes nuclear translocation of Nrf2 and induces nuclear transfer of Nrf2 through enhanced phosphorylation of AKT and GSK-3β, thereby promoting the expression of downstream antioxidant factors and inhibiting the NFκB inflammatory pathway. When ROS overproduction occurs, the Nrf2/ARE antioxidant pathway is unable to maintain a balance between oxidation and antioxidation, resulting in oxidative and inflammatory damage to the lungs.
